# Ruthenium red
KEGG compound C13932

[Properties]
  Formula: H42N14O2Ru3.6Cl
  Exact mass: 785.8877
  Mol weight: 786.3541

[Cross-references]
  CAS: 25125-46-6
  PubChem: 854176
  ChEBI: 34956
  NIKKAJI: J263.613A
